MNXR187810: reaction in the MetaNetX namespace

Reaction: (S)-azetidine-2-carboxylate (MNXM31784) + H2O (WATER) = 2-hydroxy-4-aminobutanoate (MNXM818843)
Mass and charge balanced.
Compounds:
- (S)-azetidine-2-carboxylate (MNXM31784; chebi:231534), C4H7NO2, charge 0, SMILES O=C([O-])[C@@H]1CC[NH2+]1
- H2O (WATER; mnx:WATER), H2O, charge 0, SMILES [H]O[H]
- 2-hydroxy-4-aminobutanoate (MNXM818843; chebi:231535), C4H9NO3, charge 0, SMILES [NH3+]CCC(O)C(=O)[O-]
EC numbers: 3.5.2

The same reaction in each source database:
- MetaCyc RXN-19327: (S)-azetidine-2-carboxylate + H2O => 2-hydroxy-4-aminobutanoate
- Rhea 80499: (S)-azetidine-2-carboxylate + H2O = 2-hydroxy-4-aminobutanoate
- ModelSEED rxn48099: H2O + Azetidyl-2-carboxylic acid = 2-hydroxy-4-amino butylate
